Organism: Homo sapiens
Type: enzyme
General function: Involved in transferase activity, transferring hexosyl groups
Domains: UDPGT (PF00201)

Associated metabolites:
2-Methoxyestrone; Androsterone; Bilirubin; Estrone; Estradiol; Estriol; Testosterone; Uridine 5'-diphosphate; 2-Methoxyestradiol; Etiocholanolone; 3-Methoxy-4-hydroxyphenylglycol glucuronide; Valproic acid glucuronide; Uridine diphosphate glucuronic acid; Cotinine glucuronide; trans-3-Hydroxycotinine glucuronide; Nicotine glucuronide; all-trans-Retinoic acid; Isovalerylglucuronide; Lithocholate 3-O-glucuronide; Cholic acid glucuronide; Glycochenodeoxycholic acid 3-glucuronide; Deoxycholic acid 3-glucuronide; Androsterone glucuronide; Testosterone sulfate; Retinoyl b-glucuronide; Testosterone glucuronide; Bilirubin diglucuronide; 2-Methoxyestrone 3-glucuronide; Estrone glucuronide; Etiocholanolone glucuronide; Codeine; 5-alpha-Dihydrotestosterone glucuronide; 17-beta-Estradiol-3-glucuronide; 2-Methoxy-estradiol-17b 3-glucuronide; Estriol-16-Glucuronide; 1-Salicylate glucuronide; 4-Hydroxyandrostenedione glucuronide; 17-beta-Estradiol glucuronide; Pregnanediol 3-O-glucuronide; Indoxyl glucuronide; Cortolone-3-glucuronide; 3,17-Androstanediol glucuronide; 17-alpha-Estradiol-3-glucuronide; Phenethylamine glucuronide; Benzoyl glucuronide (Benzoic acid); Thyroxine glucuronide; Dehydroisoandrosterone 3-glucuronide; Tyramine glucuronide; Dopamine glucuronide; Cholesterol glucuronide; Palmitoyl glucuronide; Bilirubin glucuronide; Estriol-17-glucuronide; Ketoprofen glucuronide; Estriol-3-glucuronide; Epinephrine glucuronide; 6-Dehydrotestosterone glucuronide; 11-Oxo-androsterone glucuronide; 3-alpha-Androstanediol glucuronide; Retinyl beta-glucuronide; Dextrorphan O-glucuronide; 25-Hydroxyvitamin D2-25-glucuronide; Ibuprofen glucuronide; Vitamin D2 3-glucuronide; Aldosterone 18-glucuronide; Triiodothyronine glucuronide; Octanoylglucuronide; Dehydroepiandrosterone 3-glucuronide; 2-Phenylethanol glucuronide; 11-beta-Hydroxyandrosterone-3-glucuronide; 3-alpha,20-alpha-Dihydroxy-5-beta-pregnane 3-glucuronide; 15-Hydroxynorandrostene-3,17-dione glucuronide; Cholestane-3,7,12,25-tetrol-3-glucuronide; Estriol 3-sulfate 16-glucuronide; Tetrahydroaldosterone-3-glucuronide; 17-Hydroxyandrostane-3-glucuronide; 25-Hydroxyvitamin D2 25-(beta-glucuronide); (23S)-23,25-dihdroxy-24-oxovitamine D3 23-(beta-glucuronide); 6-Hydroxy-5-methoxyindole glucuronide; 5-Hydroxy-6-methoxyindole glucuronide; 11-Hydroxyprogesterone 11-glucuronide; 3-alpha-hydroxy-5-alpha-androstane-17-one 3-D-glucuronide

Gene Ontology:
Function: transferase activity; transferase activity, transferring glycosyl groups; catalytic activity; transferase activity, transferring hexosyl groups
Process: metabolic process

References:
PMID 14672974

Protein: HCG2039726, isoform CRA_e (gene UGT1A8, UniProt Q5DSZ6, HMDBP09239, locus 2q37); also called SubName: UDP glycosyltransferase 1 family polypeptide A8